dibenzyl trisulfide
Danio rerio, Comparative Toxicogenomics Database, MeSH C495415

Dibenzyl trisulfide results in decreased activity of protein:
- cyp1a (PMID 33774063)
